L-phenylalanine biosynthesis in Mycobacterium bovis (strain BCG / Pasteur 1173P2)

Class: Amino-acid biosynthesis

Sub-pathway: phenylpyruvate from prephenate
Step 1 of 1: Prephenate dehydratase, gene pheA (BCG_3901c), UniProt A1KQH3, EC 4.2.1.51
  prephenate + H(+) = 3-phenylpyruvate + CO2 + H2O [RHEA:21648]
